TOMM6 (Homo sapiens): relations recorded in Comparative Toxicogenomics Database
This database curates links between chemicals and genes. Its gene-to-gene pairs are inferred by rule, often only because both genes are linked to the same chemical, so the cited papers may not show a direct effect.

TOMM6 has its expression controlled by FGF2 [PMID 37664457].
TOMM6 has its state changed by AQP7 [PMID 11972053, 32406909]; AQP9 [PMID 11972053, 19341753, 32406909]; AS3MT [PMID 28537708, 32406909]; CTSL [PMID 23968587, 32406909]; GSTO1 [PMID 16930657, 32406909]; PNP [PMID 12928150, 19248796, 32406909]; SLCO1B1 [PMID 16479312, 32406909].
TOMM6 is affected by Arsenic [PMID 25304211]; Lactic Acid [PMID 30851411]; aflatoxin B1 [PMID 27153756]; arsenite(3-) [PMID 32406909]; bis(2-ethylhexyl) phthalate [PMID 28412506]; bisphenol A [PMID 30903817, 33376534]; caffeine [PMID 35688186]; chloropicrin [PMID 26352163]; copper(II) sulfate [PMID 19549813]; cyclosporin A [PMID 25562108]; ethanol [PMID 29432896]; iron dichloride [PMID 35984750]; isobutanol [PMID 29432896]; ivermectin [PMID 32959892]; ozone [PMID 35430440]; sodium arsenite [PMID 28595984, 29361514]; temozolomide [PMID 31758290]; valproic acid [PMID 25979313].
TOMM6 is in a complex with G3BP1.